MNXR148408: Chlorophyllide-a:NADP+ 7,8-oxidoreductase

Reaction: chlorophyllide a + NADP(+) = 2 H(+) + NADPH + Protochlorophyllide
Mass and charge balanced.
Compounds:
- chlorophyllide a (MNXM1108183; chebi:16900), C35H34MgN4O5, charge 0, SMILES C=CC1=C2C=C3C(C)=C(CC)C4=[N+]3[Mg-2]35N2C(=C1C)C=C1[C@@H](C)[C@H](CCC(=O)O)C(=[N+]13)C1=C2C(=C(C)C(=C4)N25)C(=O)[C@@H]1C(=O)OC
- NADP(+) (MNXM5; chebi:58349), C21H25N7O17P3, charge -3, SMILES NC(=O)C1=CC=C[N+]([C@@H]2O[C@H](COP(=O)([O-])OP(=O)([O-])OC[C@H]3O[C@@H](N4C=NC5=C4N=CN=C5N)[C@H](OP(=O)([O-])[O-])[C@@H]3O)[C@@H](O)[C@H]2O)=C1
- H(+) (MNXM1; mnx:PROTON), H, charge 1, SMILES [H+]
- NADPH (MNXM738702; chebi:57783), C21H26N7O17P3, charge -4, SMILES NC(=O)C1=CN([C@@H]2O[C@H](COP(=O)([O-])OP(=O)([O-])OC[C@H]3O[C@@H](N4C=NC5=C4N=CN=C5N)[C@H](OP(=O)([O-])[O-])[C@@H]3O)[C@@H](O)[C@H]2O)C=CC1
- Protochlorophyllide (MNXM738917; seedM:cpd01845), C35H31MgN4O5, charge -1, SMILES C=CC1=C(C)/C2=C/C3=N/C(=C4\C5=C(C(=O)[C@@H]4C(=O)OC)C(C)=C4/C=C6\N=C(/C=C/1N2[Mg]N45)C(C)=C6CC)C(CCC(=O)[O-])=C3C
EC numbers: 1.3.1.33 (protochlorophyllide reductase)

The same reaction in each source database:
- ModelSEED rxn02716 (Chlorophyllide-a:NADP+ 7,8-oxidoreductase; R03845): NADP + Chlorophyllide = NADPH + H+ + Protochlorophyllide
